Pathway figure: Hippo pathways in lymphocytes
Paper: MST1/2 Balance Immune Activation and Tolerance by Orchestrating Adhesion, Transcription, and Organelle Dynamics in Lymphocytes. Yoshihiro Ueda, et al. Front Immunol. 2020;11:733. PMC7218056, F3
Possible Homo sapiens genes, matched automatically to the figure's text: MST1, MOB1B, MOB1A, DOCK8, RAC1, FOXO1, FOXO3, F3, RHOA, LATS1, LATS2, DENND1C, RAB13, FLNA

Caption: Hippo pathways in lymphocytes. Signaling pathways regulated by MST1/2 in lymphocytes. Compartmentalized areas colored light yellow and light green indicate the intracellular/cytoplasmic area and nucleus, respectively. The canonical Hippo pathway is depicted at the very left, whereas non-canonical/alternative pathways are depicted in the rest of the figure. MVB: multi-vesicular body.
